MNXR120704: reaction in the MetaNetX namespace

Reaction: stellata-2,6,19-triene (MNXM165160) + a reduced flavin (MNXM728238) + O2 (MNXM735438) = stellatic alcohol (MNXM165161) + an oxidized flavin (MNXM729100) + H2O (WATER)
Not balanced or not checked.
Compounds:
- stellata-2,6,19-triene (MNXM165160; chebi:138048), C25H40, charge 0, SMILES C=C(C)[C@H]1CC[C@]2(C)[C@@H]1CC[C@]1(C)C/C=C(\C)CC/C=C(\C)CC[C@H]12
- a reduced flavin (MNXM728238; chebi:62787), C12H11N4O2*, charge 0, SMILES [*]N1C2=CC(C)=C(C)C=C2NC2=C1NC(=O)NC2=O
- O2 (MNXM735438; chebi:15379), O2, charge 0, SMILES O=O
- stellatic alcohol (MNXM165161; metacycM:CPD-18554), C25H40O, charge 0, SMILES C=C(C)[C@H]1CC[C@]2(C)[C@@H]1CC[C@]1(C)C/C=C(\CO)CC/C=C(\C)CC[C@H]12
- an oxidized flavin (MNXM729100; chebi:60531), C12H8N4O2*, charge -1, SMILES [*]N1C2=CC(C)=C(C)C=C2N=C2C(=O)[N-]C(=O)N=C21
- H2O (WATER; mnx:WATER), H2O, charge 0, SMILES [H]O[H]
EC numbers: 1.14.14

The same reaction in each source database:
- MetaCyc RXN-17162: stellata-2,6,19-triene + a reduced [NADPH-hemoprotein reductase] + dioxygen => stellatic alcohol + an oxidized [NADPH-hemoprotein reductase] + H2O
